Organism: Xanthomonas oryzae pv. oryzae (strain PXO99A)

Sub-pathway: S-adenosyl-L-methionine from L-methionine
Step 1 of 1: S-adenosylmethionine synthase, gene metK (PXO_04686), UniProt B2SPP5, EC 2.5.1.6
  L-methionine + ATP + H2O = S-adenosyl-L-methionine + phosphate + diphosphate [RHEA:21080]
  Cofactors: Mg(2+), K(+)
  Location: Cytoplasm
  Function: Catalyzes the formation of S-adenosylmethionine (AdoMet) from methionine and ATP. The overall synthetic reaction is composed of two sequential steps, AdoMet formation and the subsequent tripolyphosphate hydrolysis which occurs prior to release of AdoMet from the enzyme.
  Evidence for the pathway: by sequence model

Pathway: S-adenosyl-L-methionine biosynthesis (amino-acid biosynthesis) in Xanthomonas oryzae pv. oryzae (strain PXO99A).
